Automatic matches of the figure's words to Homo sapiens gene names (unchecked): MYC, MTOR, GLS, GOT2, GPT2

Caption: Glutaminolysis in cancer cells. Glutamine is transported through transporters (i.e., SLC1A5 and SLC7A5) to enter the glutaminolysis pathway. Enzymes in the glutaminolysis pathway suggested to be potential anticancer targets are shown in blue and inhibitors of these enzymes are listed in red. Dotted arrows show transcription factors involved in the regulation of relevant enzymes. α-KG, α-ketoglutarate; ASCT2, ASC amino acid transporter 2; AOA, aminooxyacetate; BCH, 2- aminobicyclo(2,2,1)-heptane-2-carboxylic acid; BPTES, bis-2-[5–phenylacetamido-1, 2, 4-thiadiazol-2-yl] ethyl sulfide; DON, 6-diazo-5-oxo-l-norleucine; EGCG, epigallocatechin gallate; GDH1, glutamate dehydrogenase 1; GLS, glutaminase; GOT2, glutamate oxaloacetate transaminase 2; GPNA, γ-l-glutamyl-p-nitroanilide; GPT2, glutamate pyruvate transaminase 2; LAT1, L-type amino acid transporter 1.
Paper: Glutaminolysis as a target for cancer therapy. L Jin, et al. Oncogene. ;35(28):3619-3625. PMC5225500, F1
Pathway figure: Glutaminolysis in cancer cells
